Csk (MGI:MGI:88537)
GO-CAM causal activity model. Organism: Mus musculus.

Annotated activities:
- Csk acts causally upstream of or within negative regulation of cell population proliferation [genetic interaction: PMID 15861137]
- Csk has protein binding; input Cdh5 [physical interaction: PMID 15861137]
- Csk has protein binding; input Lrrk1 [physical interaction: PMID 23526378]
Other statements:
- Csk (located in cell-cell junction) [direct assay: PMID 15861137]